Mir300 (MGI:MGI:3619323)
GO-CAM causal activity model. Organism: Mus musculus.

Annotated activities:
- Mir300 acts causally upstream of or within cellular response to mechanical stimulus [direct assay: PMID 25959411]
- Mir300 acts causally upstream of or within long-term synaptic potentiation [expression pattern: PMID 25858512]
- Mir300 acts causally upstream of or within cellular response to leukemia inhibitory factor [expression pattern: PMID 20439489]